Relations of Homo sapiens ADA in PathBank, through Pathway Commons
These relations were computed from reaction records, so a cited paper may support only one of the underlying steps.

ADA catalyses a step that follows the step catalysed by AHCY [PMID 2596825, 6947796, 12381379, 12590576, 15016824, 18769049]; ASRGL1; CTH; DCTD; FTCD; GNPDA1; HAL; MAOA; SDS; UPB1.
ADA catalyses a step that precedes the step catalysed by AQP8; ASRGL1; FTCD; HAL; UPB1.